2-(methylamino)isobutyric acid
Sus scrofa, Comparative Toxicogenomics Database, MeSH C017911

Interactions in context:
- Dimercaprol inhibits the reaction [oxophenylarsine inhibits the reaction [INS protein results in increased uptake of 2-(methylamino)isobutyric acid]] (PMID 1928324)
- INS protein results in increased uptake of 2-(methylamino)isobutyric acid (PMID 1928324)
- oxophenylarsine inhibits the reaction [INS protein results in increased uptake of 2-(methylamino)isobutyric acid] (PMID 1928324)
